MNXR135985: Phosphatidylserine syntase (n-C12:0)

Reaction: CMP + phosphatidylserine didodecanoyl = CDP-1,2-didodecanoylglycerol + L-serine
Not balanced or not checked.
Compounds:
- CMP (MNXM1103302; chebi:60377), C9H12N3O8P, charge -2, SMILES NC1=NC(=O)N([C@@H]2O[C@H](COP(=O)([O-])[O-])[C@@H](O)[C@H]2O)C=C1
- phosphatidylserine didodecanoyl (MNXM92575; seedM:cpd15552)
- CDP-1,2-didodecanoylglycerol (MNXM4507; biggM:cdpdddecg), C36H63N3O15P2, charge -2, SMILES CCCCCCCCCCCC(=O)OCC(COP(=O)([O-])OP(=O)([O-])OCC1OC(N2C=CC(N)=NC2=O)C(O)C1O)OC(=O)CCCCCCCCCCC
- L-serine (MNXM737787; chebi:33384), C3H7NO3, charge 0, SMILES [NH3+][C@@H](CO)C(=O)[O-]
EC numbers: 2.7.8.8 (CDP-diacylglycerol--serine O-phosphatidyltransferase)

The same reaction in each source database:
- ModelSEED rxn09205 (Phosphatidylserine syntase (n-C12:0); PSSA120): L-Serine + CDP-1,2-didodecanoylglycerol = CMP + 2 H+ + phosphatidylserine didodecanoyl
